EC 1.17.7.3: (E)-4-hydroxy-3-methylbut-2-enyl-diphosphate synthase (flavodoxin)

Reaction catalysed:
- (2E)-4-hydroxy-3-methylbut-2-enyl diphosphate + oxidized [flavodoxin] + H2O + 2 H(+) = 2-C-methyl-D-erythritol 2,4-cyclic diphosphate + reduced [flavodoxin]
Other names: (E)-4-hydroxy-3-methylbut-2-enyl diphosphate synthase; 4-hydroxy-3-methylbut-2-en-1-yl diphosphate synthase
Comments:
- Forms part of an alternative non-mevalonate pathway for isoprenoid biosynthesis that is found in most bacteria.
- Plants and cyanobacteria have a similar enzyme that utilizes ferredoxin rather than flavodoxin (cf. EC 1.17.7.1).
Class: Oxidoreductases (EC 1.-.-.-) > Acting on CH or CH2 groups (EC 1.17.-.-) > With an iron-sulfur protein as acceptor (EC 1.17.7.-)
Rhea reactions: (2E)-4-hydroxy-3-methylbut-2-enyl diphosphate + oxidized [flavodoxin] + H2O + 2 H(+) = 2-C-methyl-D-erythritol 2,4-cyclic diphosphate + reduced [flavodoxin] (RHEA:43604)
Cofactors recorded on its proteins: [4Fe-4S] cluster (414)
Pathways recorded on its proteins:
- Isoprenoid biosynthesis; isopentenyl diphosphate biosynthesis via DXP pathway; isopentenyl diphosphate from 1-deoxy-D-xylulose 5-phosphate (414)

Swiss-Prot proteins (414 in 412 organisms):
- Acidiphilium cryptum (strain JF-5): ispG (A5FX97)
- Acidithiobacillus ferrooxidans (strain ATCC 23270 / DSM 14882 / CIP 104768 / NCIMB 8455) (Ferrobacillus ferrooxidans (strain ATCC 23270)): ispG (B7JC30)
- Acidithiobacillus ferrooxidans (strain ATCC 53993 / BNL-5-31) (Leptospirillum ferrooxidans (ATCC 53993)): ispG (B5EJF3)
- Acidothermus cellulolyticus (strain ATCC 43068 / DSM 8971 / 11B): ispG (A0LV34)
- Acinetobacter baumannii (strain AB0057): ispG (B7I5G7)
- Acinetobacter baumannii (strain AB307-0294): ispG (B7H069)
- Acinetobacter baumannii (strain ACICU): ispG (B2I3E5)
- Acinetobacter baumannii (strain ATCC 17978 / DSM 105126 / CIP 53.77 / LMG 1025 / NCDC KC755 / 5377): ispG (A3M211)
- Acinetobacter baumannii (strain AYE): ispG (B0V5G7)
- Acinetobacter baumannii (strain SDF): ispG (B0VKR8)
- Acinetobacter baylyi (strain ATCC 33305 / BD413 / ADP1): ispG (Q6FEM3)
- Actinobacillus pleuropneumoniae serotype 3 (strain JL03): ispG (B0BQB9)
- Actinobacillus pleuropneumoniae serotype 5b (strain L20): ispG (A3N1H8)
- Actinobacillus pleuropneumoniae serotype 7 (strain AP76): ispG (B3GY64)
- Actinobacillus succinogenes (strain ATCC 55618 / DSM 22257 / CCUG 43843 / 130Z): ispG (A6VQX6)
- Afipia carboxidovorans (strain ATCC 49405 / DSM 1227 / KCTC 32145 / OM5) (Oligotropha carboxidovorans): ispG (B6JA27)
- Agrobacterium fabrum (strain C58 / ATCC 33970) (Agrobacterium tumefaciens (strain C58)): ispG (P58665)
- Akkermansia muciniphila (strain ATCC BAA-835 / DSM 22959 / JCM 33894 / BCRC 81048 / CCUG 64013 / CIP 107961 / Muc): ispG (B2UKT9)
- Alcanivorax borkumensis (strain ATCC 700651 / DSM 11573 / NCIMB 13689 / SK2): ispG (Q0VNE0)
- Aliivibrio fischeri (strain ATCC 700601 / ES114) (Vibrio fischeri): ispG (Q5E772)
- Aliivibrio fischeri (strain MJ11) (Vibrio fischeri): ispG (B5FAX2)
- Aliivibrio salmonicida (strain LFI1238) (Vibrio salmonicida (strain LFI1238)): ispG (B6EGY7)
- Alteromonas mediterranea (strain DSM 17117 / CIP 110805 / LMG 28347 / Deep ecotype): ispG (B4RV89)
- Anaplasma marginale (strain St. Maries): ispG (Q5PAJ1)
- Anoxybacillus flavithermus (strain DSM 21510 / WK1): ispG (B7GH89)
- Aquifex aeolicus (strain VF5): ispG (O67496)
- Aromatoleum aromaticum (strain DSM 19018 / LMG 30748 / EbN1) (Azoarcus sp. (strain EbN1)): ispG (Q5P7B3)
- Arthrobacter sp. (strain FB24): ispG (A0JUS8)
- Azotobacter vinelandii (strain DJ / ATCC BAA-1303): ispG (C1DE57)
- Bacillus anthracis: ispG (Q81LV7)
- Bacillus anthracis (strain A0248): ispG (C3P8I5)
- Bacillus anthracis (strain CDC 684 / NRRL 3495): ispG (C3LKV7)
- Bacillus cereus (strain 03BB102): ispG (C1ES01)
- Bacillus cereus (strain AH187): ispG (B7HPH8)
- Bacillus cereus (strain AH820): ispG (B7JN03)
- Bacillus cereus (strain ATCC 10987 / NRS 248): ispG (Q730Q8)
- Bacillus cereus (strain ATCC 14579 / DSM 31 / CCUG 7414 / JCM 2152 / NBRC 15305 / NCIMB 9373 / NCTC 2599 / NRRL B-3711): ispG (Q818H8)
- Bacillus cereus (strain B4264): ispG (B7HCQ3)
- Bacillus cereus (strain G9842): ispG (B7IYD0)
- Bacillus cereus (strain Q1): ispG (B9IY45)
- Bacillus cereus (strain ZK / E33L): ispG (Q634Q9)
- Bacillus cytotoxicus (strain DSM 22905 / CIP 110041 / 391-98 / NVH 391-98): ispG (A7GSX5)
- Bacillus licheniformis (strain ATCC 14580 / DSM 13 / JCM 2505 / CCUG 7422 / NBRC 12200 / NCIMB 9375 / NCTC 10341 / NRRL NRS-1264 / Gibson 46): ispG (Q65HA9)
- Bacillus mycoides (strain KBAB4) (Bacillus weihenstephanensis): ispG (A9VH61)
- Bacillus pumilus (strain SAFR-032): ispG (A8FF87)
- Bacillus subtilis (strain 168): ispG (P54482)
- Bacillus thuringiensis (strain Al Hakam): ispG (A0RIQ2)
- Bacillus thuringiensis subsp. konkukian (strain 97-27): ispG (Q6HDN9)
- Bacillus velezensis (strain DSM 23117 / BGSC 10A6 / LMG 26770 / FZB42) (Bacillus amyloliquefaciens subsp. plantarum): ispG (A7Z6S2)
- Bacteroides fragilis (strain ATCC 25285 / DSM 2151 / CCUG 4856 / JCM 11019 / LMG 10263 / NCTC 9343 / Onslow / VPI 2553 / EN-2): ispG (Q5L7W2)
- Bacteroides fragilis (strain YCH46): ispG (Q64N34)
- Bacteroides thetaiotaomicron (strain ATCC 29148 / DSM 2079 / JCM 5827 / CCUG 10774 / NCTC 10582 / VPI-5482 / E50): ispG (Q8A4T0)
- Bartonella bacilliformis (strain ATCC 35685 / KC583 / Herrer 020/F12,63): ispG (A1UR54)
- Bartonella henselae (strain ATCC 49882 / DSM 28221 / CCUG 30454 / Houston 1) (Rochalimaea henselae): ispG (Q6G1X4)
- Bartonella quintana (strain Toulouse) (Rochalimaea quintana): ispG (Q6G104)
- Bartonella tribocorum (strain DSM 28219 / CCUG 45778 / CIP 105476 / IBS 506): ispG (A9IYW1)
- Baumannia cicadellinicola subsp. Homalodisca coagulata: ispG (Q1LU77)
- Beijerinckia indica subsp. indica (strain ATCC 9039 / DSM 1715 / NCIMB 8712): ispG (B2IE63)
- Bifidobacterium longum (strain NCC 2705): ispG (Q8G7Y6)
- Blochmanniella pennsylvanica (strain BPEN): ispG (Q492E0)
- Bordetella bronchiseptica (strain ATCC BAA-588 / NCTC 13252 / RB50) (Alcaligenes bronchisepticus): ispG (Q7WHN0)
- Bordetella parapertussis (strain 12822 / ATCC BAA-587 / NCTC 13253): ispG (Q7W6P6)
- Bordetella pertussis (strain Tohama I / ATCC BAA-589 / NCTC 13251): ispG (Q7VWL0)
- Bradyrhizobium diazoefficiens (strain JCM 10833 / BCRC 13528 / IAM 13628 / NBRC 14792 / USDA 110): ispG (Q89VV9)
- Bradyrhizobium sp. (strain BTAi1 / ATCC BAA-1182): ispG (A5ETI5)
- Bradyrhizobium sp. (strain ORS 278): ispG (A4YKQ8)
- Brevibacillus brevis (strain 47 / JCM 6285 / NBRC 100599): ispG (C0ZF58)
- Brucella abortus (strain 2308): ispG (Q2YLG4)
- Brucella abortus (strain S19): ispG (B2S7K6)
- Brucella abortus biovar 1 (strain 9-941): ispG (Q57BA5)
- Brucella anthropi (strain ATCC 49188 / DSM 6882 / CCUG 24695 / JCM 21032 / LMG 3331 / NBRC 15819 / NCTC 12168 / Alc 37) (Ochrobactrum anthropi): ispG (A6WXY9)
- Brucella canis (strain ATCC 23365 / NCTC 10854 / RM-666): ispG (A9M820)
- Brucella melitensis biotype 1 (strain ATCC 23456 / CCUG 17765 / NCTC 10094 / 16M): ispG (Q8YJ17)
- Brucella melitensis biotype 2 (strain ATCC 23457): ispG (C0RF32)
- Brucella suis (strain ATCC 23445 / NCTC 10510): ispG (A9WWQ2)
- Brucella suis biovar 1 (strain 1330): ispG (Q8FYT2)
- Buchnera aphidicola subsp. Acyrthosiphon pisum (strain APS) (Acyrthosiphon pisum symbiotic bacterium): ispG (P57374)
- Buchnera aphidicola subsp. Schizaphis graminum (strain Sg): ispG (Q8K9P4)
- Burkholderia ambifaria (strain MC40-6): ispG (B1YR44)
- Burkholderia cenocepacia (strain ATCC BAA-245 / DSM 16553 / LMG 16656 / NCTC 13227 / J2315 / CF5610) (Burkholderia cepacia (strain J2315)): ispG (B4EAW9)
- Burkholderia mallei (strain ATCC 23344): ispG (Q62JW4)
- Burkholderia mallei (strain NCTC 10229): ispG (A2S2A2)
- Burkholderia mallei (strain NCTC 10247): ispG (A3MK75)
- Burkholderia mallei (strain SAVP1): ispG (A1V4K1)
- Burkholderia pseudomallei (strain 1106a): ispG (A3NVX1)
- Burkholderia pseudomallei (strain 1710b): ispG (Q3JRQ3)
- Burkholderia pseudomallei (strain 668): ispG (A3NA54)
- Burkholderia pseudomallei (strain K96243): ispG (Q63UT3)
- Caldanaerobacter subterraneus subsp. tengcongensis (strain DSM 15242 / JCM 11007 / NBRC 100824 / MB4) (Thermoanaerobacter tengcongensis): ispG (Q8RA30)
- Caldicellulosiruptor saccharolyticus (strain ATCC 43494 / DSM 8903 / Tp8T 6331): ispG (A4XLZ4)
- Campylobacter concisus (strain 13826): ispG (A7ZCT9)
- Campylobacter curvus (strain 525.92): ispG (A7GZ54)
- Campylobacter fetus subsp. fetus (strain 82-40): ispG (A0RPL8)
- Campylobacter jejuni (strain RM1221): ispG (Q5HV95)
- Campylobacter jejuni subsp. doylei (strain ATCC BAA-1458 / RM4099 / 269.97): ispG (A7H4D8)
- Campylobacter jejuni subsp. jejuni serotype O:2 (strain ATCC 700819 / NCTC 11168): ispG (Q9PPM1)
- Campylobacter jejuni subsp. jejuni serotype O:23/36 (strain 81-176): ispG (A1VZ41)
- Campylobacter jejuni subsp. jejuni serotype O:6 (strain 81116 / NCTC 11828): ispG (A8FLB6)
- Campylobacter lari (strain RM2100 / D67 / ATCC BAA-1060): ispG (B9KD64)
- Caulobacter vibrioides (strain ATCC 19089 / CIP 103742 / CB 15) (Caulobacter crescentus): ispG (Q9A9W0)
- Cellvibrio japonicus (strain Ueda107) (Pseudomonas fluorescens subsp. cellulosa): ispG (B3PDM1)
- Chlamydia abortus (strain DSM 27085 / S26/3) (Chlamydophila abortus): ispG (Q5L669)
- Chlamydia caviae (strain ATCC VR-813 / DSM 19441 / 03DC25 / GPIC) (Chlamydophila caviae): ispG (Q823I7)
- Chlamydia felis (strain Fe/C-56) (Chlamydophila felis): ispG (Q254D2)
- Chlamydia muridarum (strain MoPn / Nigg): ispG (Q9PKY3)
- Chlamydia pneumoniae (Chlamydophila pneumoniae): ispG (Q9Z8H0)
- Chlamydia trachomatis serovar A (strain ATCC VR-571B / DSM 19440 / HAR-13): ispG (Q3KMW4)
- Chlamydia trachomatis serovar D (strain ATCC VR-885 / DSM 19411 / UW-3/Cx): ispG (O84060)
- Chlamydia trachomatis serovar L2 (strain ATCC VR-902B / DSM 19102 / 434/Bu): ispG (B0B9G5)
- Chlamydia trachomatis serovar L2b (strain UCH-1/proctitis): ispG (B0BB44)
- Chlorobaculum tepidum (strain ATCC 49652 / DSM 12025 / NBRC 103806 / TLS) (Chlorobium tepidum): ispG (Q8KG23)
- Chromobacterium violaceum (strain ATCC 12472 / DSM 30191 / JCM 1249 / CCUG 213 / NBRC 12614 / NCIMB 9131 / NCTC 9757 / MK): ispG (Q7NS88)
- Chromohalobacter israelensis (strain ATCC BAA-138 / DSM 3043 / CIP 106854 / NCIMB 13768 / 1H11) (Chromohalobacter salexigens): ispG (Q1QTK8)
- Citrobacter koseri (strain ATCC BAA-895 / CDC 4225-83 / SGSC4696): ispG (A8AD71)
- Clavibacter michiganensis subsp. michiganensis (strain NCPPB 382): ispG (A5CT01)
- Clavibacter sepedonicus (Clavibacter michiganensis subsp. sepedonicus): ispG (B0RDZ5)
- Clostridium acetobutylicum (strain ATCC 824 / DSM 792 / JCM 1419 / IAM 19013 / LMG 5710 / NBRC 13948 / NRRL B-527 / VKM B-1787 / 2291 / W): ispG (Q97I56)
- Clostridium perfringens (strain 13 / Type A): ispG (P58667)
- Clostridium tetani (strain Massachusetts / E88): ispG (Q895K3)
- Colwellia psychrerythraea (strain 34H / ATCC BAA-681) (Vibrio psychroerythus): ispG (Q47WC0)
- Corynebacterium diphtheriae (strain ATCC 700971 / NCTC 13129 / Biotype gravis): ispG (Q6NGL3)
- Corynebacterium efficiens (strain DSM 44549 / YS-314 / AJ 12310 / JCM 11189 / NBRC 100395): ispG (Q8FP82)
- Corynebacterium glutamicum (strain ATCC 13032 / DSM 20300 / JCM 1318 / BCRC 11384 / CCUG 27702 / LMG 3730 / NBRC 12168 / NCIMB 10025 / NRRL B-2784 / 534): ispG (Q8NP12)
- Corynebacterium jeikeium (strain K411): ispG (Q4JV28)
- Corynebacterium urealyticum (strain ATCC 43042 / DSM 7109): ispG (B1VGA4)
- Cronobacter sakazakii (strain ATCC BAA-894) (Enterobacter sakazakii): ispG (A7MGV7)
- Cutibacterium acnes (strain DSM 16379 / KPA171202) (Propionibacterium acnes): ispG (Q6A7L2)
- Dechloromonas aromatica (strain RCB): ispG (Q47BR6)
- Dehalococcoides mccartyi (strain ATCC BAA-2100 / JCM 16839 / KCTC 5957 / BAV1): ispG (A5FS85)
- Dehalococcoides mccartyi (strain CBDB1): ispG (Q3ZZC9)
- Deinococcus radiodurans (strain ATCC 13939 / DSM 20539 / JCM 16871 / CCUG 27074 / LMG 4051 / NBRC 15346 / NCIMB 9279 / VKM B-1422 / R1): ispG (Q9RXC9)
- Desulfotalea psychrophila (strain LSv54 / DSM 12343): ispG (Q6AP32)
- Dinoroseobacter shibae (strain DSM 16493 / NCIMB 14021 / DFL 12): ispG (A8LI72)
- Ectopseudomonas mendocina (strain ymp) (Pseudomonas mendocina): ispG (A4XY32)
- Ehrlichia canis (strain Jake): ispG (Q3YRZ7)
- Ehrlichia ruminantium (strain Gardel): ispG (Q5FHA6)
- Ehrlichia ruminantium (strain Welgevonden): ispG (Q5HB57)
- Enterobacter sp. (strain 638): ispG (A4WD93)
- Erwinia tasmaniensis (strain DSM 17950 / CFBP 7177 / CIP 109463 / NCPPB 4357 / Et1/99): ispG (B2VE89)
- Escherichia coli (strain 55989 / EAEC): ispG (B7LDA7)
- Escherichia coli (strain ATCC 8739 / DSM 1576 / NBRC 3972 / NCIMB 8545 / WDCM 00012 / Crooks): ispG (B1IWE6)
- Escherichia coli (strain K12 / DH10B): ispG (B1XAZ0)
- Escherichia coli (strain K12 / MC4100 / BW2952): ispG (C4ZX90)
- Escherichia coli (strain K12): ispG (P62620)
- Escherichia coli (strain SE11): ispG (B6I587)
- Escherichia coli (strain SMS-3-5 / SECEC): ispG (B1LNH0)
- Escherichia coli (strain UTI89 / UPEC): ispG (Q1R8L8)
- Escherichia coli O127:H6 (strain E2348/69 / EPEC): ispG (B7UGW1)
- Escherichia coli O139:H28 (strain E24377A / ETEC): ispG (A7ZPV8)
- Escherichia coli O157:H7: ispG (P62622)
- Escherichia coli O157:H7 (strain EC4115 / EHEC): ispG (B5Z0Y4)
- Escherichia coli O17:K52:H18 (strain UMN026 / ExPEC): ispG (B7N6A3)
- Escherichia coli O1:K1 / APEC: ispG (A1AE53)
- Escherichia coli O45:K1 (strain S88 / ExPEC): ispG (B7MI00)
- Escherichia coli O6:H1 (strain CFT073 / ATCC 700928 / UPEC): ispG (P62621)
- Escherichia coli O6:K15:H31 (strain 536 / UPEC): ispG (Q0TEX0)
- Escherichia coli O7:K1 (strain IAI39 / ExPEC): ispG (B7NRG5)
- Escherichia coli O8 (strain IAI1): ispG (B7M7L9)
- Escherichia coli O81 (strain ED1a): ispG (B7MYF0)
- Escherichia coli O9:H4 (strain HS): ispG (A8A321)
- Escherichia fergusonii (strain ATCC 35469 / DSM 13698 / CCUG 18766 / IAM 14443 / JCM 21226 / LMG 7866 / NBRC 102419 / NCTC 12128 / CDC 0568-73): ispG (B7LKC3)
- Exiguobacterium artemiae (strain DSM 17290 / CCUG 55495 / CIP 109462 / JCM 13490 / 255-15) (Exiguobacterium sibiricum): ispG (B1YLA2)
- Exiguobacterium sp. (strain ATCC BAA-1283 / AT1b): ispG (C4L3K5)
- Francisella tularensis subsp. holarctica (strain OSU18): ispG (Q0BMA6)
- Francisella tularensis subsp. mediasiatica (strain FSC147): ispG (B2SG03)
- Francisella tularensis subsp. novicida (strain ATCC 15482 / CCUG 33449 / U112): ispG (A0Q6U8)
- Francisella tularensis subsp. tularensis (strain FSC 198): ispG (Q14IL6)
- Francisella tularensis subsp. tularensis (strain SCHU S4 / Schu 4): ispG (Q5NH64)
- Frankia alni (strain DSM 45986 / CECT 9034 / ACN14a): ispG (Q0RDR2)
- Frankia casuarinae (strain DSM 45818 / CECT 9043 / HFP020203 / CcI3): ispG (Q2J717)
- Fusobacterium nucleatum subsp. nucleatum (strain ATCC 25586 / DSM 15643 / BCRC 10681 / CIP 101130 / JCM 8532 / KCTC 2640 / LMG 13131 / VPI 4355): ispG (Q8RG40)
- Geobacillus kaustophilus (strain HTA426): ispG (Q5KX35)
- Geobacillus sp. (strain WCH70): ispG (C5D4Q3)
- Geobacillus thermodenitrificans (strain NG80-2): ispG (A4IQZ4)
- Geobacter sulfurreducens (strain ATCC 51573 / DSM 12127 / PCA): ispG (Q74D60)
- Gillisella ampelina (strain ATCC BAA-846 / DSM 112012 / S4) (Agrobacterium vitis): ispG (B9JV07)
- Gluconacetobacter diazotrophicus (strain ATCC 49037 / DSM 5601 / CCUG 37298 / CIP 103539 / LMG 7603 / PAl5): ispG (A9HJ48)
- Gluconobacter oxydans (strain 621H) (Gluconobacter suboxydans): ispG (Q5FUR7)
- Granulibacter bethesdensis (strain ATCC BAA-1260 / CGDNIH1): ispG (Q0BUK0)
- Haemophilus ducreyi (strain 35000HP / ATCC 700724): ispG (Q7VME2)
- Haemophilus influenzae (strain 86-028NP): ispG (Q4QNH4)
- Haemophilus influenzae (strain ATCC 51907 / DSM 11121 / KW20 / Rd): ispG (P44667)
- Haemophilus influenzae (strain PittEE): ispG (A5UAB9)
- Haemophilus influenzae (strain PittGG): ispG (A5UGH1)
- Hahella chejuensis (strain KCTC 2396): ispG (Q2SDW4)
- Halalkalibacterium halodurans (strain ATCC BAA-125 / DSM 18197 / FERM 7344 / JCM 9153 / C-125) (Bacillus halodurans): ispG (Q9KD18)
- Hamiltonella defensa subsp. Acyrthosiphon pisum (strain 5AT): ispG (C4K4I8)
- Helicobacter acinonychis (strain Sheeba): ispG (Q17XU2)
- Helicobacter hepaticus (strain ATCC 51449 / 3B1): ispG (Q7VI04)
- Helicobacter pylori (strain ATCC 700392 / 26695) (Campylobacter pylori): ispG (O25342)
- Helicobacter pylori (strain DSM 105292 / G27): ispG (B5Z6Z7)
- Helicobacter pylori (strain HPAG1): ispG (Q1CTP7)
- Helicobacter pylori (strain J99 / ATCC 700824) (Campylobacter pylori J99): ispG (Q9ZLL0)
- Helicobacter pylori (strain P12): ispG (B6JLL3)
- Helicobacter pylori (strain Shi470): ispG (B2UTK0)
- Histophilus somni (strain 129Pt) (Haemophilus somnus): ispG (Q0I2E9)
- Histophilus somni (strain 2336) (Haemophilus somnus): ispG (B0USG8)
- Hydrogenobaculum sp. (strain Y04AAS1): ispG (B4U9V3)
- Hyphomonas neptunium (strain ATCC 15444): ispG (Q0C4J3)
- Idiomarina loihiensis (strain ATCC BAA-735 / DSM 15497 / L2-TR): ispG (Q5QYA9)
- Jannaschia sp. (strain CCS1): ispG (Q28R10)
- Klebsiella pneumoniae subsp. pneumoniae (strain ATCC 700721 / MGH 78578): ispG (A6TCD4)
- Klebsiella variicola (strain 342) (Klebsiella pneumoniae): ispG (B5XNL5)
- Kocuria rhizophila (strain ATCC 9341 / DSM 348 / NBRC 103217 / DC2201): ispG (B2GKS3)
- Koribacter versatilis (strain Ellin345): ispG (Q1IRS5)
- Laribacter hongkongensis (strain HLHK9): ispG (C1DD43)
- Lawsonia intracellularis (strain PHE/MN1-00): ispG (Q1MSE5)
- Leifsonia xyli subsp. xyli (strain CTCB07): ispG (Q6AEX9)
- Leptospira borgpetersenii serovar Hardjo-bovis (strain JB197): ispG (Q04UL2)
- Leptospira borgpetersenii serovar Hardjo-bovis (strain L550): ispG (Q04YW2)
- Leptospira interrogans serogroup Icterohaemorrhagiae serovar Lai (strain 56601): ispG (Q8F1H5)
- Leptospira interrogans serogroup Icterohaemorrhagiae serovar copenhageni (strain Fiocruz L1-130): ispG (Q72TR2)
- Listeria monocytogenes serotype 4b (strain CLIP80459): ispG (C1L2Z7)
- Listeria monocytogenes serotype 4b (strain F2365): ispG (Q71ZM9)
- Listeria monocytogenes serovar 1/2a (strain ATCC BAA-679 / EGD-e): ispG (P58668)
- Lysinibacillus sphaericus (strain C3-41): ispG (B1HSS4)
- Macrococcoides caseolyticum (strain JCSC5402) (Macrococcus caseolyticus): ispG (B9E6U1)
- Magnetococcus marinus (strain ATCC BAA-1437 / JCM 17883 / MC-1): ispG (A0LDN3)
- Malacoplasma penetrans (strain HF-2) (Mycoplasma penetrans): ispG (Q8EUI6)
- Mannheimia succiniciproducens (strain KCTC 0769BP / MBEL55E): ispG (Q65R84)
- Maridesulfovibrio salexigens (strain ATCC 14822 / DSM 2638 / NCIMB 8403 / VKM B-1763) (Desulfovibrio salexigens): ispG (C6BYK9)
- Marinobacter nauticus (strain ATCC 700491 / DSM 11845 / VT8) (Marinobacter aquaeolei): ispG (A1TZQ0)
- Marinomonas sp. (strain MWYL1): ispG (A6VV06)
- Mesorhizobium japonicum (strain LMG 29417 / CECT 9101 / MAFF 303099) (Mesorhizobium loti (strain MAFF 303099)): ispG (Q98FG0)
- Methylobacillus flagellatus (strain ATCC 51484 / DSM 6875 / VKM B-1610 / KT): ispG (Q1H0U9)
- Methylococcus capsulatus (strain ATCC 33009 / NCIMB 11132 / Bath): ispG (Q604Q5)
- Mycobacterium bovis (strain ATCC BAA-935 / AF2122/97): ispG (Q7TXN6)
- Mycobacterium bovis (strain BCG / Pasteur 1173P2): ispG (A1KML3)
- Mycobacterium bovis (strain BCG / Tokyo 172 / ATCC 35737 / TMC 1019): ispG (C1AFY4)
- Mycobacterium leprae (strain Br4923): ispG (B8ZRU5)
- Mycobacterium leprae (strain TN): ispG (Q9CBU5)
- Mycobacterium tuberculosis (strain ATCC 25177 / H37Ra): ispG (A5U6M2)
- Mycobacterium tuberculosis (strain ATCC 25618 / H37Rv): ispG (P9WKG3)
- Mycobacterium tuberculosis (strain CDC 1551 / Oshkosh): ispG (P9WKG2)
- Mycolicibacterium paratuberculosis (strain ATCC BAA-968 / K-10) (Mycobacterium paratuberculosis): ispG (Q73VS3)
- Mycoplasmoides gallisepticum (strain R(low / passage 15 / clone 2)) (Mycoplasma gallisepticum): ispG (Q7NBH3)
- Natranaerobius thermophilus (strain ATCC BAA-1301 / DSM 18059 / JW/NM-WN-LF): ispG (B2A390)
- Nautilia profundicola (strain ATCC BAA-1463 / DSM 18972 / AmH): ispG (B9LA27)
- Neisseria gonorrhoeae (strain ATCC 700825 / FA 1090): ispG (Q5F913)
- Neisseria gonorrhoeae (strain NCCP11945): ispG (B4RMG4)
- Neisseria meningitidis serogroup A / serotype 4A (strain DSM 15465 / Z2491): ispG (Q9JU34)
- Neisseria meningitidis serogroup B (strain ATCC BAA-335 / MC58): ispG (Q9JZ40)
- Neisseria meningitidis serogroup C (strain 053442): ispG (A9LZN8)
- Neisseria meningitidis serogroup C / serotype 2a (strain ATCC 700532 / DSM 15464 / FAM18): ispG (A1KUD8)
- Nitratidesulfovibrio vulgaris (strain ATCC 29579 / DSM 644 / CCUG 34227 / NCIMB 8303 / VKM B-1760 / Hildenborough) (Desulfovibrio vulgaris): ispG (Q72CD9)
- Nitratiruptor sp. (strain SB155-2): ispG (A6Q1U2)
- Nitrobacter hamburgensis (strain DSM 10229 / NCIMB 13809 / X14): ispG (Q1QQI9)
- Nitrobacter winogradskyi (strain ATCC 25391 / DSM 10237 / CIP 104748 / NCIMB 11846 / Nb-255): ispG (Q3SVD0)
- Nitrosomonas europaea (strain ATCC 19718 / CIP 103999 / KCTC 2705 / NBRC 14298): ispG (Q82XV0)
- Nitrosomonas eutropha (strain DSM 101675 / C91 / Nm57): ispG (Q0AE42)
- Nocardia farcinica (strain IFM 10152): ispG (Q5YS74)
- Paenarthrobacter aurescens (strain TC1): ispG (A1R501)
- Parabacteroides distasonis (strain ATCC 8503 / DSM 20701 / CIP 104284 / JCM 5825 / NCTC 11152): ispG (A6LGR5)
- Paracoccus denitrificans (strain Pd 1222): ispG (A1B323)
- Parafrankia sp. (strain EAN1pec): ispG (A8L6E2)
- Pasteurella multocida (strain Pm70): ispG (P57987)
- Pectobacterium atrosepticum (strain SCRI 1043 / ATCC BAA-672) (Erwinia carotovora subsp. atroseptica): ispG (Q6D276)
- Pectobacterium carotovorum subsp. carotovorum (strain PC1): ispG (C6DBH4)
- Pelagibacter ubique (strain HTCC1062): ispG (Q4FNA0)
- Persephonella marina (strain DSM 14350 / EX-H1): ispG (C0QRI5)
- Phocaeicola vulgatus (strain ATCC 8482 / DSM 1447 / JCM 5826 / CCUG 4940 / NBRC 14291 / NCTC 11154) (Bacteroides vulgatus): ispG (A6L089)
- Photobacterium profundum (strain SS9): ispG (Q6LU49)
- Photorhabdus laumondii subsp. laumondii (strain DSM 15139 / CIP 105565 / TT01) (Photorhabdus luminescens subsp. laumondii): ispG (Q7N706)
- Porphyromonas gingivalis (strain ATCC BAA-308 / W83): ispG (Q7MVT7)
- Proteus mirabilis (strain HI4320): ispG (B4EZT3)
- Protochlamydia amoebophila (strain UWE25): ispG (Q6MD85)
- Providencia stuartii: ispG (P72241)
- Pseudarthrobacter chlorophenolicus (strain ATCC 700700 / DSM 12829 / CIP 107037 / JCM 12360 / KCTC 9906 / NCIMB 13794 / A6) (Arthrobacter chlorophenolicus): ispG (B8HG44)
- Pseudoalteromonas translucida (strain TAC 125): ispG (Q3ICZ5)
- Pseudomonas aeruginosa (strain ATCC 15692 / DSM 22644 / CIP 104116 / JCM 14847 / LMG 12228 / 1C / PRS 101 / PAO1): ispG (Q9HXJ4)
- Pseudomonas aeruginosa (strain LESB58): ispG (B7UWI8)
- Pseudomonas aeruginosa (strain UCBPP-PA14): ispG (Q02RV7)
- Pseudomonas entomophila (strain DSM 28517 / CCUG 61470 / CECT 7985 / L48): ispG (Q1IEI1)
- Pseudomonas fluorescens (strain ATCC BAA-477 / NRRL B-23932 / Pf-5): ispG (Q4K6U9)
- Pseudomonas fluorescens (strain Pf0-1): ispG (Q3K7B6)
- Pseudomonas fluorescens (strain SBW25): ispG (C3K1L4)
- Pseudomonas paraeruginosa (strain DSM 24068 / PA7) (Pseudomonas aeruginosa (strain PA7)): ispG (A6V0W0)
- Pseudomonas putida (strain ATCC 47054 / DSM 6125 / CFBP 8728 / NCIMB 11950 / KT2440): ispG (Q88PJ7)
- Pseudomonas putida (strain ATCC 700007 / DSM 6899 / JCM 31910 / BCRC 17059 / LMG 24140 / F1): ispG (A5VYT5)
- Pseudomonas putida (strain GB-1): ispG (B0KPI7)
- Pseudomonas putida (strain W619): ispG (B1JDV8)
- Pseudomonas savastanoi pv. phaseolicola (strain 1448A / Race 6) (Pseudomonas syringae pv. phaseolicola (strain 1448A / Race 6)): ispG (Q48LZ4)
- Pseudomonas syringae pv. syringae (strain B728a): ispG (Q4ZX23)
- Pseudomonas syringae pv. tomato (strain ATCC BAA-871 / DC3000): ispG (Q886Z0)
- Pseudothermotoga lettingae (strain ATCC BAA-301 / DSM 14385 / NBRC 107922 / TMO) (Thermotoga lettingae): ispG (A8F4Y8)
- Psychrobacter arcticus (strain DSM 17307 / VKM B-2377 / 273-4): ispG (Q4FTW7)
- Psychrobacter cryohalolentis (strain ATCC BAA-1226 / DSM 17306 / VKM B-2378 / K5): ispG (Q1QD18)
- Psychromonas ingrahamii (strain DSM 17664 / CCUG 51855 / 37): ispG (A1SU39)
- Ralstonia nicotianae (strain ATCC BAA-1114 / GMI1000) (Ralstonia solanacearum): ispG (P58669)
- Ralstonia pickettii (strain 12J): ispG (B2U9U9)
- Renibacterium salmoninarum (strain ATCC 33209 / DSM 20767 / JCM 11484 / NBRC 15589 / NCIMB 2235): ispG (A9WR14)
- Rhizobium etli (strain ATCC 51251 / DSM 11541 / JCM 21823 / NBRC 15573 / CFN 42): ispG (Q2K333)
- Rhizobium etli (strain CIAT 652): ispG (B3PR71)
- Rhizobium johnstonii (strain DSM 114642 / LMG 32736 / 3841) (Rhizobium leguminosarum bv. viciae): ispG (Q1MAC5)
- Rhizobium leguminosarum bv. trifolii (strain WSM2304): ispG (B5ZUA0)
- Rhizobium meliloti (strain 1021) (Ensifer meliloti) (Sinorhizobium meliloti): ispG (Q92L19)
- Rhizobium rhizogenes (strain K84 / ATCC BAA-868) (Agrobacterium radiobacter): ispG (B9JE02)
- Rhodococcus opacus (strain B4): ispG (C1B2V4)
- Rhodopirellula baltica (strain DSM 10527 / NCIMB 13988 / SH1): ispG (Q7UWC8)
- Rhodopseudomonas palustris (strain ATCC BAA-98 / CGA009): ispG (Q6NCF3)
- Rhodopseudomonas palustris (strain BisA53): ispG (Q07V91)
- Rhodopseudomonas palustris (strain BisB18): ispG (Q21C20)
- Rhodopseudomonas palustris (strain HaA2): ispG (Q2J2S7)
- Rhodopseudomonas palustris (strain TIE-1): ispG (B3QBC6)
- Rhodospirillum rubrum (strain ATCC 11170 / ATH 1.1.1 / DSM 467 / LMG 4362 / NCIMB 8255 / S1): ispG (Q2RWE4)
- Ruegeria pomeroyi (strain ATCC 700808 / DSM 15171 / DSS-3) (Silicibacter pomeroyi): ispG (Q5LQ99)
- Ruegeria sp. (strain TM1040) (Silicibacter sp.): ispG (Q1GIC1)
- Ruminiclostridium cellulolyticum (strain ATCC 35319 / DSM 5812 / JCM 6584 / H10) (Clostridium cellulolyticum): ispG (B8I6E1)
- Ruthia magnifica subsp. Calyptogena magnifica: ispG (A1AW46)
- Saccharophagus degradans (strain 2-40 / ATCC 43961 / DSM 17024): ispG (Q21KT3)
- Salinispora arenicola (strain CNS-205): ispG (A8M723)
- Salinispora tropica (strain ATCC BAA-916 / DSM 44818 / JCM 13857 / NBRC 105044 / CNB-440): ispG (A4X4L9)
- Salmonella agona (strain SL483): ispG (B5F198)
- Salmonella arizonae (strain ATCC BAA-731 / CDC346-86 / RSK2980): ispG (A9MHL5)
- Salmonella choleraesuis (strain SC-B67): ispG (Q57LI6)
- Salmonella dublin (strain CT_02021853): ispG (B5FR63)
- Salmonella enteritidis PT4 (strain P125109): ispG (B5R582)
- Salmonella gallinarum (strain 287/91 / NCTC 13346): ispG (B5RCZ2)
- Salmonella heidelberg (strain SL476): ispG (B4TD93)
- Salmonella newport (strain SL254): ispG (B4T0P9)
- Salmonella paratyphi A (strain AKU_12601): ispG (B5BAY5)
- Salmonella paratyphi A (strain ATCC 9150 / SARB42): ispG (Q5PNI2)
- Salmonella paratyphi B (strain ATCC BAA-1250 / SPB7): ispG (A9N201)
- Salmonella schwarzengrund (strain CVM19633): ispG (B4TR95)
- Salmonella typhi: ispG (P58670)
- Salmonella typhimurium (strain LT2 / SGSC1412 / ATCC 700720): ispG (P58671)
- Serratia proteamaculans (strain 568): ispG (A8GHW5)
- Shewanella amazonensis (strain ATCC BAA-1098 / SB2B): ispG (A1S863)
- Shewanella baltica (strain OS155 / ATCC BAA-1091): ispG (A3D6V9)
- Shewanella baltica (strain OS185): ispG (A6WQP7)
- Shewanella baltica (strain OS195): ispG (A9KXK8)
- Shewanella baltica (strain OS223): ispG (B8E9S7)
- Shewanella denitrificans (strain OS217 / ATCC BAA-1090 / DSM 15013): ispG (Q12PT4)
- Shewanella frigidimarina (strain NCIMB 400): ispG (Q085U6)
- Shewanella halifaxensis (strain HAW-EB4): ispG (B0TLI4)
- Shewanella loihica (strain ATCC BAA-1088 / PV-4): ispG (A3QCG2)
- Shewanella oneidensis (strain ATCC 700550 / JCM 31522 / CIP 106686 / LMG 19005 / NCIMB 14063 / MR-1): ispG (Q8EC32)
- Shewanella pealeana (strain ATCC 700345 / ANG-SQ1): ispG (A8H245)
- Shewanella piezotolerans (strain WP3 / JCM 13877): ispG (B8CKR1)
- Shewanella putrefaciens (strain CN-32 / ATCC BAA-453): ispG (A4Y8U0)
- Shewanella sediminis (strain HAW-EB3): ispG (A8FT70)
- Shewanella sp. (strain ANA-3): ispG (A0KUJ5)
- Shewanella sp. (strain MR-4): ispG (Q0HKV9)
- Shewanella sp. (strain MR-7): ispG (Q0HX57)
- Shewanella sp. (strain W3-18-1): ispG (A1RHQ3)
- Shewanella woodyi (strain ATCC 51908 / MS32): ispG (B1KKJ2)
- Shigella boydii serotype 18 (strain CDC 3083-94 / BS512): ispG (B2TXU0)
- Shigella boydii serotype 4 (strain Sb227): ispG (Q31XX5)
- Shigella dysenteriae serotype 1 (strain Sd197): ispG (Q32D47)
- Shigella flexneri: ispG (Q83K43)
- Shigella flexneri serotype 5b (strain 8401): ispG (Q0T204)
- Shigella sonnei (strain Ss046): ispG (Q3YZ37)
- Shouchella clausii (strain KSM-K16) (Alkalihalobacillus clausii): ispG (Q5WHB2)
- Sinorhizobium fredii (strain NBRC 101917 / NGR234): ispG (C3MAL6)
- Sinorhizobium medicae (strain WSM419) (Ensifer medicae): ispG (A6UE79)
- Sodalis glossinidius (strain morsitans): ispG (Q2NS40)
- Solibacter usitatus (strain Ellin6076): ispG (Q029T9)
- Stenotrophomonas maltophilia (strain K279a): ispG (B2FL74)
- Stenotrophomonas maltophilia (strain R551-3): ispG (B4SRZ0)
- Streptomyces avermitilis (strain ATCC 31267 / DSM 46492 / JCM 5070 / NBRC 14893 / NCIMB 12804 / NRRL 8165 / MA-4680): ispG1 (Q82K43), ispG2 (Q82ML3)
- Streptomyces coelicolor (strain ATCC BAA-471 / A3(2) / M145): ispG1 (Q9X7W2), ispG2 (Q9KYR9)
- Streptomyces griseus subsp. griseus (strain JCM 4626 / CBS 651.72 / NBRC 13350 / KCC S-0626 / ISP 5235): ispG (B1VYP5)
- Sulfurihydrogenibium sp. (strain YO3AOP1): ispG (B2V7Y2)
- Sulfurimonas denitrificans (strain ATCC 33889 / DSM 1251) (Thiomicrospira denitrificans (strain ATCC 33889 / DSM 1251)): ispG (Q30TM4)
- Sulfurovum sp. (strain NBC37-1): ispG (A6QC65)
- Symbiobacterium thermophilum (strain DSM 24528 / JCM 14929 / IAM 14863 / T): ispG (Q67PA7)
- Thermobifida fusca (strain YX): ispG (Q47RY0)
- Thermodesulfovibrio yellowstonii (strain ATCC 51303 / DSM 11347 / YP87): ispG (B5YIQ4)
- Thermosipho africanus (strain TCF52B): ispG (B7IFY1)
- Thermotoga maritima (strain ATCC 43589 / DSM 3109 / JCM 10099 / NBRC 100826 / MSB8): ispG (Q9WZZ3)
- Thermotoga petrophila (strain ATCC BAA-488 / DSM 13995 / JCM 10881 / RKU-1): ispG (A5IIP2)
- Thermotoga sp. (strain RQ2): ispG (B1LC43)
- Thermus thermophilus: ispG (Q84GJ3)
- Thermus thermophilus (strain ATCC 27634 / DSM 579 / HB8): ispG (Q5SLI8)
- Thermus thermophilus (strain ATCC BAA-163 / DSM 7039 / HB27): ispG (Q72H18)
- Treponema denticola (strain ATCC 35405 / DSM 14222 / CIP 103919 / JCM 8153 / KCTC 15104): ispG (Q73N90)
- Treponema pallidum (strain DSM 117211 / Nichols): ispG (O83460)
- Tropheryma whipplei (strain TW08/27) (Whipple's bacillus): ispG (Q83NE4)
- Tropheryma whipplei (strain Twist) (Whipple's bacillus): ispG (Q83N18)
- Vesicomyosocius okutanii subsp. Calyptogena okutanii (strain HA): ispG (A5CX35)
- Vibrio atlanticus (strain LGP32) (Vibrio splendidus (strain Mel32)): ispG (B7VJT8)
- Vibrio campbellii (strain ATCC BAA-1116): ispG (A7MU42)
- Vibrio cholerae serotype O1 (strain ATCC 39315 / El Tor Inaba N16961): ispG (Q9KTX1)
- Vibrio parahaemolyticus serotype O3:K6 (strain RIMD 2210633): ispG (Q87S16)
- Vibrio vulnificus (strain CMCP6): ispG (Q8DEZ8)
- Vibrio vulnificus (strain YJ016): ispG (Q7MNF1)
- Wigglesworthia glossinidia brevipalpis: ispG (Q8D1Y3)
- Wolbachia pipientis subsp. Culex pipiens (strain wPip): ispG (B3CNN4)
- Wolbachia pipientis wMel: ispG (Q73IP1)
- Wolbachia sp. subsp. Brugia malayi (strain TRS): ispG (Q5GRK4)
- Wolbachia sp. subsp. Drosophila simulans (strain wRi): ispG (C0R5E5)
- Wolinella succinogenes (strain ATCC 29543 / DSM 1740 / CCUG 13145 / JCM 31913 / LMG 7466 / NCTC 11488 / FDC 602W) (Vibrio succinogenes): ispG (Q7M8Z2)
- Xanthomonas campestris pv. campestris (strain 8004): ispG (Q4UTW8)
- Xanthomonas campestris pv. campestris (strain ATCC 33913 / DSM 3586 / NCPPB 528 / LMG 568 / P 25): ispG (Q8P9R7)
- Xanthomonas campestris pv. campestris (strain B100): ispG (B0RTS9)
- Xanthomonas citri pv. citri (strain 306): ispG (Q8PLJ8)
- Xanthomonas euvesicatoria pv. vesicatoria (strain 85-10) (Xanthomonas campestris pv. vesicatoria): ispG (Q3BUK3)
- Xanthomonas oryzae pv. oryzae (strain KACC10331 / KXO85): ispG (Q5H0N8)
- Xanthomonas oryzae pv. oryzae (strain MAFF 311018): ispG (Q2P3M7)
- Xylella fastidiosa (strain 9a5c): ispG (Q9PAE3)
- Xylella fastidiosa (strain Temecula1 / ATCC 700964): ispG (Q87A73)
- Yersinia enterocolitica serotype O:8 / biotype 1B (strain NCTC 13174 / 8081): ispG (A1JKS2)
- Yersinia pestis: ispG (P58672)
- Yersinia pestis (strain Pestoides F): ispG (A4TMT7)
- Yersinia pestis bv. Antiqua (strain Angola): ispG (A9R802)
- Yersinia pestis bv. Antiqua (strain Antiqua): ispG (Q1C5I8)
- Yersinia pestis bv. Antiqua (strain Nepal516): ispG (Q1CK91)
- Yersinia pseudotuberculosis serotype I (strain IP32953): ispG (Q667Z9)
- Yersinia pseudotuberculosis serotype IB (strain PB1/+): ispG (B2K9Q0)
- Yersinia pseudotuberculosis serotype O:1b (strain IP 31758): ispG (A7FFY9)
- Yersinia pseudotuberculosis serotype O:3 (strain YPIII): ispG (B1JS05)
- Zymomonas mobilis subsp. mobilis (strain ATCC 31821 / ZM4 / CP4): ispG (Q5NR50)
